methenyl-tetrahydrosarcinapterin (cpd15891) in ModelSEED biochemistry

formula C36H47N7O19P, charge -3, mass 912.0; SMILES CC1[C@H]2[C@H](C)Nc3nc(N)[nH]c(=O)c3N2C=[N+]1c1ccc(C[C@H](O)[C@H](O)[C@H](O)CO[C@H]2O[C@H](COP(=O)([O-])O[C@@H](CCC(=O)[O-])C(=O)N[C@@H](CCC(=O)[O-])C(=O)[O-])[C@@H](O)[C@H]2O)cc1; InChIKey QGOKDCXFEPTZCX-YDYIGBEGSA-K

Synonyms: 5,10-methenyl-H4SPT; 5,10-methenyl-tetrahydrosarcinapterin; methenyl-H4SPT

MetaCyc CPD-11; BiGG menylh4spt

Formed in:
- H+ + formyltetrahydrosarcinapterin <=> H2O + methenyl-tetrahydrosarcinapterin (rxn10575)
- H+ + 5,10-Methylene-H4SPT + Oxidized-Factor-F420 <=> methenyl-tetrahydrosarcinapterin + Reduced-Factor-F420 (rxn20214, EC 1.5.99.-)
Consumed in:
- coenzyme ferredoxin 420-2 (reduced) + methenyl-tetrahydrosarcinapterin <=> H+ + coenzyme ferredoxin 420-2 (oxidized) + N5,N10-methylene-5,6,7,8-tetrahydromethanopterin (rxn10515)
- H2O + methenyl-tetrahydrosarcinapterin <=> H+ + 5-formyl-H4SPT (rxn20184, EC 3.5.4.-)